Pathway figure: Nutrient effects on SNF
Paper: Nutrient-dependent regulation of symbiotic nitrogen fixation in legumes. Yanlin Ma, et al. Hortic Res. 2025 Mar;12(3). PMC11879230, F1

Caption: Overview of nutrient effects on SNF. Under low N conditions, rhizobium nodulation factors stimulate the expression of NIN, which in turn upregulates downstream genes like NF-YA1, NF-YB1, and CRE1, crucial for rhizobial infection and nodule formation. Calcium acts as a macronutrient in legumes, serving as a secondary messenger connecting nodulation factors perception at the plasma membrane with changes in calcium signaling. Legumes require high levels of inorganic phosphate for nodule growth, facilitated by phosphate uptake and translocation. The phosphate transporters GmPT5, GmPT7, MtPHO1.1, and MtPHO1.2 influence phosphorus uptake into nodules, subsequently affecting both nodule size and number. Macronutrients like sulfate and magnesium, along with micro-nutrients such as iron, molybdenum, and zinc, also play significant roles in nodule formation and N fixation. N metabolism is crucial for effective symbiosis, where ammonium produced through SNF is transported back to the plant and converted into glutamine and glutamate by GS and GOGAT. In indeterminate nodules, glutamine and glutamate are further converted into ASP and ASN. The AON system tightly regulates nodule number to balance N fixation with other developmental processes. This signaling pathway involves root-derived signals, shoot receptors, and shoot-derived inhibitors, enabling root-shoot-root communication to determine the optimal number of nodules. Abbreviations: ENOD40, early nodulation genes; NIN, nodule inception, NF-YA1, nuclear factor-Y subunit A-1, AON, autoregulation of nodulation. GS, glutamine synthetase. GOGAT, glutamate synthase. Images were created with BioRender (https://biorender.com)
